Organism: Homo sapiens
Source: UniProt family, family

Members (5):
- FTH1, FTH1P19, FTHL17, FTL, FTMT

Category: Ferritin